Protein: PAGE4 (PAGE family member 4)
Species: Homo sapiens
Database: PhosphoSitePlus regulatory sites
Protein type: Cancer Testis Antigen (CTA)
UniProt: O60829

Modified sites with a known effect (5):
- S7 phosphorylation: _MSARVRsRSRGRGD | domain GAGE | function: protein conformation | PMID 28289210
- S9 phosphorylation: SARVRSRsRGRGDGQ | domain GAGE | function: protein conformation | PMID 28289210
- T51 phosphorylation: PGQEREGtPPIEERK | domain GAGE | function: protein degradation; molecular association, regulation; protein conformation | process: transcription, induced | protein binding: Jun (disrupted) | PMID 24559171; 26242913
- T85 phosphorylation: GSDVKEKtPPNPKHA | domain GAGE | function: protein conformation | PMID 28289210
- T94 phosphorylation: PNPKHAKtKEAGDGQ | domain GAGE | function: protein conformation | PMID 28289210
